Regulon: Sauraur_010100007348 regulon
Species: Staphylococcus aureus subsp. aureus USA300_TCH1516
Database: Abasy Atlas

Targets (7):
- Sauraur_010100000409, hypothetical protein
- USA300HOU_0651, ABC transporter ATP-binding protein
- USA300HOU_0652, ABC transporter ATP-binding protein
- USA300HOU_0653, ABC transporter ATP-binding protein
- Sauraur_010100007343, ABC superfamily ATP binding cassette transporter, ABC protein
- Sauraur_010100007333, ABC superfamily ATP binding cassette transporter, binding protein
- Sauraur_010100007338, ABC superfamily ATP binding cassette transporter, membrane protein
